Organism: Shewanella sp. (strain W3-18-1)

Sub-pathway: L-valine from pyruvate
Step 3 of 4: Dihydroxy-acid dehydratase, gene ilvD (Sputw3181_3752), UniProt A1RPG2, EC 4.2.1.9
  (2R)-2,3-dihydroxy-3-methylbutanoate => 3-methyl-2-oxobutanoate + H2O [RHEA:24809]
  (2R,3R)-2,3-dihydroxy-3-methylpentanoate => (S)-3-methyl-2-oxopentanoate + H2O [RHEA:27694]
  Cofactors: [2Fe-2S] cluster, Mg(2+)
  Evidence for the pathway: by sequence model

Pathway: L-valine biosynthesis (amino-acid biosynthesis) in Shewanella sp. (strain W3-18-1).
